The Store-operated Ca2+ Entry-associated Regulatory Factor (SARAF) Family (TC 8.A.111)
============================================================

Transporter Classification Database family. Class 8: Accessory Factors Involved in Transport; subclass 8.A: Auxiliary transport proteins.

The Store-operated Ca2+ Entry-associated Regulatory Factor (SARAF) Family. Members of this family can be found in animals and many other eukaryotes of many types, but not in prokaryotes. SARAF is a negative regulator of store-operated Ca2+ entry (SOCE) involved in protecting cells from Ca2+ overfilling. In response to cytosolic Ca2+ elevation after endoplasmic reticulum Ca2+ refilling, a slow inactivation of STIM (STIM1 or STIM2)-dependent SOCE activity occurs. This mechanisms possibly acts by facilitating the deoligomerization of STIM to efficiently turn off ORAI when the endoplasmic reticulum lumen is filled with the appropriate Ca2+ levels. It would thus prevent the overload of the cell with excessive Ca2+ ions (Dai et al. 2018). Overexpressing SARAF ameliorates pressure overload-induced cardiac hypertrophy through supprssing STIM1-Orai in mice. Thus, overexpression of SARAF in the heart prevents cardiac hypertrophy, probably by suppressing the upregulation of STIM1/Orai1 (Dai et al. 2018).